# ylaG->ylaH operon

Organism: Bacillus subtilis 168
Source: SubtiWiki

Genes in order:
1. ylaG (BSU_14770): unknown
2. ylaH (BSU_14780): unknown

Negative regulation: stringent response
